Candidate Homo sapiens genes, from OCR of the figure and alias matching: PTEN, GRB10, MTOR

Caption: Feedback regulation of PI3K/Akt/mTORC1 signaling by Grb10. Grb10 inhibits PI3K/Akt/mTORC1 pathway by binding to tyrosine phosphorylated insulin receptor (IR). Sustained activation of the mTORC1 leads to Grb10 phosphorylation at Ser501/503, which promotes Grb10 dissociation from the IR to interact with raptor, an activator of mTOR. The interaction of Grb10 with raptor prevents raptor from binding to mTOR and thus suppresses mTORC1 signaling. By phosphorylation-dependent interaction with IR and raptor, Grb10 dynamically regulates the signaling pathways downstream of IR, thus selectively regulating mTORC1-mediated biological events such as lipid metabolism, cell growth, and cell cycle.
Paper: Feedback regulation of mTORC1 by Grb10 in metabolism and beyond. Bilian Liu, et al. Cell Cycle. 2014 Sep 1;13(17):2643-2644. PMC4614397, F1
Pathway figure: Feedback regulation of PI3K/Akt/mTORC1 signaling by Grb10
